MNXR131748: reaction in the MetaNetX namespace

Reaction: 2-oxobutanoate (MNXM159) + acetaldehyde (MNXM75) = 5-Hydroxy-2-oxohexanoate (MNXM166555)
Not balanced or not checked.
Compounds:
- 2-oxobutanoate (MNXM159; chebi:16763), C4H5O3, charge -1, SMILES CCC(=O)C(=O)[O-]
- acetaldehyde (MNXM75; chebi:15343), C2H4O, charge 0, SMILES CC=O
- 5-Hydroxy-2-oxohexanoate (MNXM166555; sabiorkM:28356)
EC numbers: 4.1.2

The same reaction in each source database:
- SABIO-RK 13096: Acetaldehyde + 2-Oxobutyrate = 5-Hydroxy-2-oxohexanoate
